Subunit: PEX10
Organism: Homo sapiens

Complexes listed under this subunit:
- RING finger peroxin complex: PEX12, PEX10, PEX2 [Compleat, ComplexPortal; PMID 24662292, 14755292, 12667447]